Pathway figure: Gut microbiome in gastrointestinal cancer: a friend or foe?
Paper: Gut microbiome in gastrointestinal cancer: a friend or foe?. Yang Liu, et al. Int J Biol Sci. 2022;18(10):4101-4117. PMC9274484, F2
Possible Homo sapiens genes, matched automatically to the figure's text: CDH1, BRCA1, NOD1, PTEN, RASAL2, MTOR, CTNNB1, NOX1, AXIN2
Possible Mus musculus genes, matched automatically to the figure's text: Cdh1, Brca1, Nod1, Pten, Rasal2, Mtor, Ctnnb1, Nox1, Axin2

Caption: A summarized figure demonstrating the linkage between the gut microbiome and gastric cancer and esophageal cancer. Section 1 Gastric cancer: HtrA protease secreted by H.pylori produce CagA protein by cleaving occludin, claudin-8 and E-cadherin. The cagA protein promotes EMT by activating the YAP pathway and inducing tumorigenesis through activation of NF-κB, PTEN, and SHP2 pathways. The production of ROS induced by H.pylori via the NF-κB pathway and inflammation contributes to DNA damage. H. pylori infection induces gastric stem cells to proliferate and stimulate gland hyperplasia through R-spondin 3 and Axin2. The interaction of CagA and PAR1b induces genomic instability by inhibiting the nuclear translocation of BRCA1 and YAP. The hypermethylation of USF1 by H. pylori degrades the p53 proteasome to promote gene instability. H.pylori-induced inflammation upregulates NOX1/ROS signaling pathway to promote the stemness of gastric cancer. H. pylori promotes the proliferation of cancer cell infection by activating the RASAL2/β-catenin signaling pathway. Section 2 ESCC: P. gingivalis trigger activation of NF-κB to induce EMT through the Smad/YAP/TAZ signaling pathway.
